Organism: Pseudoalteromonas translucida (strain TAC 125)

Sub-pathway: UMP from uracil
Step 1 of 1: Uracil phosphoribosyltransferase, gene upp (PSHAb0377), UniProt Q3IC38, EC 2.4.2.9
  UMP + diphosphate = 5-phospho-alpha-D-ribose 1-diphosphate + uracil [RHEA:13017]
  Cofactors: Mg(2+)
  Regulation: Allosterically activated by GTP.
  Function: Catalyzes the conversion of uracil and 5-phospho-alpha-D-ribose 1-diphosphate (PRPP) to UMP and diphosphate.
  Evidence for the pathway: by sequence model

Pathway: UMP biosynthesis via salvage pathway (pyrimidine metabolism) in Pseudoalteromonas translucida (strain TAC 125).
